Cntn2+Cntnap2
Organism: Mus musculus

Ligands in cell-cell communication lists:
- Cntn2 (Contactin-2): listed by CellChatDB v2; CNTN signalling; cell-cell contact; KEGG: mmu04514